Pathway figure: Wingless (WNT)-signaling pathway as a central way to Braford anti-tick resistant (R) response
Paper: Network analysis uncovers putative genes affecting resistance to tick infestation in Braford cattle skin. Daniela D. Moré, et al. BMC Genomics. 2019;20:998. PMC6923859, F3
Candidate Homo sapiens genes, from OCR of the figure and alias matching: WNT7A, FZD2, WNT3, FZD9, CDH1, FZD7, NOTUM, ENC1, DVL3, TCF7L2, LRP5, EGFR, MYC, AXIN2, CCND1, FRAT1, VEGFA, PLAUR, CTNNB1, MMP26, GSK3B, APC, PLD1, PLA2G7, ILK, PLD2, ATF1, HGF, CCR1, ADAM10, SHE, CAT, GAB1, CCL2, TIMP1, BMP4, SKP2, CD44, LRP6, OLIG2, ID2, MMP7, TBX3, CCND2, SFRP1, HOXB9, GLI3
Candidate Mus musculus genes, from OCR of the figure and alias matching: Wnt7a, Fzd2, Wnt3, Fzd9, Cdh1, Wnt1, Fzd7, Notum, Enc1, Wnt5a, Dvl3, Tcf7l2, Lrp5, Egfr, Myc, Axin2, Ccnd1, Frat1, Vegfa, Plaur, Ctnnb1, Apc, Pld1, Pla2g7, Ilk, Pld2, Atf1, Hgf, Ccr1, Adam10, She, Cat, Gab1, Ccl2, Timp1, Bmp4, Wnt3a, Skp2, Cd44, Lrp6, Olig2, Id2, Mmp7, Wnt7b, Tbx3, Ccnd2, Sfrp1, Hoxb9, Gli3

Caption: Wingless (WNT)-signaling pathway as a central way to Braford anti-tick resistant (R) response. (a) The canonical WNT-family pathway was predicted for the TopDEGs from R hosts after tick infestation, highlighted in cyan. Red circles represent over-expression: higher the value, stronger the intensity of red. (b) Genes prospected from genome-wide association study also indicate the WNT-signaling pathway as the most relevant in resistance. The red circle represents the prospected gene. Network object symbols follow the Metacore® reference guide according to the protein class (https://portal.genego.com/legends/MetaCoreQuickReferenceGuide.pdf), and their names may occasionally differ between tables and the figure due to the MetaBase®
